Pathway: gluconeogenesis
Organism: Kineococcus radiotolerans (strain ATCC BAA-149 / DSM 14245 / SRS30216)

Class: Carbohydrate biosynthesis

Member: Triosephosphate isomerase, gene tpiA (Krad_2929), UniProt A6WC54, EC 5.3.1.1
  D-glyceraldehyde 3-phosphate = dihydroxyacetone phosphate [RHEA:18585]
  Location: Cytoplasm
  Function: Involved in the gluconeogenesis. Catalyzes stereospecifically the conversion of dihydroxyacetone phosphate (DHAP) to D-glyceraldehyde-3-phosphate (G3P).
  Evidence for the pathway: by sequence model
